Pathway figure: Transcriptional regulation of mitochondrial biogenesis
Paper: Mitochondrial Biogenesis and Mitochondrial Reactive Oxygen Species (ROS): A Complex Relationship Regulated by the cAMP/PKA Signaling Pathway. Cyrielle Bouchez, et al. Cells. 2019 Apr;8(4):287. PMC6523352, F3
Text mining of the figure suggests these Homo sapiens genes: TFAM, PPARGC1A, NRF1, NFE2L1

Caption: Transcriptional regulation of mitochondrial biogenesis. The expression of mitochondrial genes encoded by the nuclear genome is regulated by transcriptional factors such as NRF1 and its coactivator PGC1α. TFAM is implicated in the expression of the genes encoded by the mtDNA.
